1,2-dioctanoylglycerol
Homo sapiens, Comparative Toxicogenomics Database, MeSH C044295

Effects on cell and tissue processes:
- 1,2-dioctanoylglycerol results in increased histamine secretion mediated by immunoglobulin, in Basophils (PMID 2437919)
- 1-(5-Isoquinolinesulfonyl)-2-Methylpiperazine inhibits the reaction [1,2-dioctanoylglycerol results in increased histamine secretion mediated by immunoglobulin], in Basophils (PMID 2437919)
- N-(2-aminoethyl)-5-isoquinolinesulfonamide inhibits the reaction [1,2-dioctanoylglycerol results in increased histamine secretion mediated by immunoglobulin], in Basophils (PMID 2437919)
- Perphenazine inhibits the reaction [1,2-dioctanoylglycerol results in increased histamine secretion mediated by immunoglobulin], in Basophils (PMID 2437919)
- W 7 inhibits the reaction [1,2-dioctanoylglycerol results in increased histamine secretion mediated by immunoglobulin], in Basophils (PMID 2437919)
